Amikacin (cpd04189) in ModelSEED biochemistry

formula C22H47N5O13, charge 4, mass 589.0; SMILES [NH3+]CC[C@H](O)C(=O)N[C@@H]1C[C@H]([NH3+])[C@@H](O[C@H]2O[C@H](C[NH3+])[C@@H](O)[C@H](O)[C@H]2O)[C@H](O)[C@H]1O[C@H]1O[C@H](CO)[C@@H](O)[C@H]([NH3+])[C@H]1O; InChIKey LKCWBDHBTVXHDL-RMDFUYIESA-R

KEGG C06820; MetaCyc CPD-14197

Formed in:
- H2O [inside] + ATP [inside] + Amikacin [inside] => ADP [inside] + Phosphate [inside] + H+ [inside] + Amikacin [outside] (rxn18821, EC 3.6.3.44)
Consumed in:
- GTP + Amikacin <=> GDP + H+ + amikacin 2''-phosphate (rxn47245)